ZNF516-DT (Homo sapiens): relations recorded in Comparative Toxicogenomics Database

ZNF516-DT is affected by N(alpha)-methyl-L-tryptophan [PMID 31054353]; S-(1,2-dichlorovinyl)-L-cysteine [PMID 35811015]; lipopolysaccharide [PMID 35811015].